MNXR159992: O-antigen 4 polymerase with long chain min

Reaction: OA STmin + 24 undecaprenyl diphosphate = 25 Undecaprenyl diphosphate galactose-rhamnose-mannose min
Not balanced or not checked.
Compounds:
- OA STmin (MNXM1092421; biggM:OA_STmin)
- undecaprenyl diphosphate (MNXM1364680; chebi:53042), C55H92O7P2, charge 0, SMILES CC(C)=CCCC(C)=CCCC(C)=CCCC(C)=CCCC(C)=CCCC(C)=CCCC(C)=CCCC(C)=CCCC(C)=CCCC(C)=CCCC(C)=CCOP(=O)(O)OP(=O)(O)O
- Undecaprenyl diphosphate galactose-rhamnose-mannose min (MNXM1094401; biggM:udcpo4min)

The same reaction in each source database:
- BiGG OA4Lmin_ST (O-antigen 4 polymerase with long chain min): 24 H+ + 24 Undecaprenyl diphosphate + OA STmin[p] = 25 Undecaprenyl diphosphate galactose-rhamnose-mannose min
